Candidate Homo sapiens genes, from OCR of the figure and alias matching: RRM2, MCM10, DEPDC1, C11orf21, SPNS3, GINS1, TRAF3IP3, RAB37, ZNF350, CLEC4G, STIL, MYH11, DBF4, DTL, CDCA8, DEK, SLBP, RAD51AP1, SKA3, HCN4, HCN2, MYBL2, RPL37A, KIF14, LBX1, ZWINT, ANLN, E2F8, KLHL34, MASTL, DLGAP5, NUF2, PTGDS, KLHL23, BUB1B, KIF2C, KIF15, SKA1, ZSCAN10, CDC20, DEPDC1B, CASKIN1, KIF23, MELK, TRIP13, SACK1D, PCNA, ZMAT1, PBK, UCN2, ZNF502, TTK, AIMP2, AR, CRHR2, CCR6, SCT, POLQ, NPPC, VBP1, HIVEP2, GAPDH, SMARCA2, TPO, SNRPB, DRD4, ZFP36L2, GPR150, GLIPR1, UTRN, GNG7, GPNMB, FRK, RCAN3, BYSL, FOXN2, KLF12, SCGB3A1, TMC8, NAMPT, MFAP1, ALDH18A1, VPS8, FCER2, PPA1, TSPYL5, GPN3, PHOX2A, LDHA, PGAM1, UAP1, ADSL, GAPT, MRPL15, AK5, ZBTB4, ZBTB16, SLC25A33, ACP2, TSTD1, HSD17B10, TULP4, ZNF823, MAD2L1, CACNA1I, ZC3H6

Caption: (A) Based on STRING and Cytoscape analysis, 69 up-regulated and 51 down-regulated DEGs were filtered into the PPI network complex. The black circle areas were the most significant modules. (B) The most significant module was identified using the Cytoscape MCODE plug-in, which consists of 37 nodes and 651 edges. (C) Significantly enriched pathway terms of the DEGs in the most significant module was associated with cell cycle, oocyte meiosis, and EMT. The size and color of the circles represent gene counts and Q values, respectively.
Paper: Gene expression profiles analysis identifies a novel two-gene signature to predict overall survival in diffuse large B-cell lymphoma. Chengtao Sun, et al. Biosci Rep. 2019 Jan 31;39(1):BSR20181293. PMC6328866, F3
Pathway figure: Gene expression profiles analysis identifies a novel two-gene signature to predict overall survival in diffuse large B-cell lymphoma
